GYKI 52466
Rattus norvegicus, Comparative Toxicogenomics Database, MeSH C061950

Interactions in context:
- GYKI 52466 inhibits the reaction [alpha-Amino-3-hydroxy-5-methyl-4-isoxazolepropionic Acid results in increased phosphorylation of CREB1 protein] (PMID 14622123)
